# cholest-5-ene-3beta,7alpha-diol 3beta-dehydrogenase
KEGG ortholog K12408
Symbol: HSD3B7
EC: 1.1.1.181

Reactions catalysed:
* 7alpha-Hydroxycholesterol + NAD+ <=> 7alpha-Hydroxycholest-4-en-3-one + NADH + H+ (R04263)
* (24S)-Cholest-5-ene-3beta,7alpha,24-triol + NAD+ <=> 7alpha,24-Dihydroxy-4-cholesten-3-one + NADH + H+ (R08721)
* Cholest-5-ene-3beta,7alpha,25-triol + NAD+ <=> 7alpha,25-Dihydroxy-4-cholesten-3-one + NADH + H+ (R08723)
* 7alpha,27-Dihydroxycholesterol + NAD+ <=> 7alpha,26-Dihydroxy-4-cholesten-3-one + NADH + H+ (R08724)
* 3beta,7alpha-Dihydroxy-5-cholestenoate + NAD+ <=> 7alpha-Hydroxy-3-oxo-4-cholestenoate + NADH + H+ (R08728)

Pathways:
* Primary bile acid biosynthesis (map00120)
* Metabolic pathways (map01100)

Modules:
* Bile acid biosynthesis, cholesterol => cholate/chenodeoxycholate (M00104)

Diseases:
* Congenital bile acid synthesis defect (H00628)

Functional classification:
* Enzymes > 1. Oxidoreductases > 1.1  Acting on the CH-OH group of donors > 1.1.1  With NAD+ or NADP+ as acceptor > 1.1.1.181  cholest-5-ene-3beta,7alpha-diol 3beta-dehydrogenase

Genes in model organisms:
* Homo sapiens (human): HSD3B7
* Mus musculus (house mouse): Hsd3b7
* Rattus norvegicus (rat): Hsd3b7
* Danio rerio (zebrafish): hsd3b7

Cross-references:
* GO: 0047016

References:
* Schwarz M et al. The bile acid synthetic gene 3beta-hydroxy-Delta(5)-C(27)-steroid oxidoreductase is mutated in progressive intrahepatic cholestasis. J Clin Invest 106:1175-84 (2000) doi:10.1172/JCI10902
